Mup1 (MGI:MGI:97233)
Organism: Mus musculus
Type: Gene Ontology causal activity model

Annotated activities:
- Mup1 has pheromone activity; occurs in vomeronasal sensory neuron [direct assay: PMID 17935991]
- Mup1 has pheromone binding [direct assay: PMID 21205906]
Other statements:
- Mup1 (located in extracellular region (adjacent to vomeronasal sensory neuron)) [direct assay: PMID 17935991]